Ins-1-P-6-Man-1-2-Ins-1-P-Cer
=============================

SwissLipids class SLM:000000836.
Abbreviation: M(IP)2C
Synonyms: Inositol phosphomannosylinositol-1-phosphoceramide | mannosyl diphosphorylinositol ceramide
Parent class: Ceramides and derivatives; Phosphosphingolipids
Formula: C22H37NO24P2R2
SMILES: O[C@H]([*])[C@H](COP([O-])(=O)O[C@@H]1[C@H](O)[C@H](O)[C@@H](O)[C@H](O)[C@H]1OC1O[C@H](COP([O-])(=O)O[C@H]2[C@H](O)[C@@H](O)[C@H](O)[C@@H](O)[C@H]2O)[C@@H](O)[C@H](O)[C@@H]1O)NC([*])=O
ChEBI: CHEBI:74997
Lipid structures in the class: 5
PMIDs: 10931938, 20727985, 22322963